myotubularin-related protein 14
KEGG ortholog K18086
Symbol: MTMR14
EC: 3.1.3.64, 3.1.3.95

Reactions catalysed
1-Phosphatidyl-1D-myo-inositol 3,5-bisphosphate + H2O <=> 1-Phosphatidyl-1D-myo-inositol 5-phosphate + Orthophosphate (R10928)

Pathways
Inositol phosphate metabolism (map00562)
Metabolic pathways (map01100)
Phosphatidylinositol signaling system (map04070)
Autophagy - animal (map04140)

Functional classification
KEGG Orthology (KO) > Brite Hierarchies > Protein families: metabolism > Protein phosphatases and associated proteins
Enzymes > 3. Hydrolases > 3.1  Acting on ester bonds > 3.1.3  Phosphoric-monoester hydrolases > 3.1.3.64  phosphatidylinositol-3-phosphatase
Enzymes > 3. Hydrolases > 3.1  Acting on ester bonds > 3.1.3  Phosphoric-monoester hydrolases > 3.1.3.95  phosphatidylinositol-3,5-bisphosphate 3-phosphatase
Protein phosphatases and associated proteins > Protein tyrosine phosphatases (PTPs) > Class I PTPs (Dual specificity phosphatases) > Myotubularins

Genes in model organisms
Homo sapiens (human): MTMR14
Mus musculus (house mouse): Mtmr14
Drosophila melanogaster (fruit fly): EDTP
Rattus norvegicus (rat): Mtmr14
Danio rerio (zebrafish): mtmr14

Cross-references
GO: 0004438 0052629

References
Gibbs EM et al. The role of MTMR14 in autophagy and in muscle disease. Autophagy 6:819-20 (2010) doi:10.4161/auto.6.6.12624
Tosch V et al. A novel PtdIns3P and PtdIns(3,5)P2 phosphatase with an inactivating variant in centronuclear myopathy. Hum Mol Genet 15:3098-106 (2006) doi:10.1093/hmg/ddl250
